Curated chemical-gene interactions, Comparative Toxicogenomics Database (part 5 of 31)
Organism: Homo sapiens

- [INS protein co-treated with Dexamethasone co-treated with 1-Methyl-3-isobutylxanthine co-treated with the compound co-treated with bisphenol S] results in decreased expression of CAPN3 mRNA (PMID 28628672)
- [INS protein co-treated with Dexamethasone co-treated with 1-Methyl-3-isobutylxanthine co-treated with the compound co-treated with bisphenol F] results in increased expression of CAPNS1 mRNA (PMID 28628672)
- [INS protein co-treated with Dexamethasone co-treated with 1-Methyl-3-isobutylxanthine co-treated with the compound co-treated with bisphenol F] results in increased expression of CAPNS2 mRNA (PMID 28628672)
- [INS protein co-treated with Dexamethasone co-treated with 1-Methyl-3-isobutylxanthine co-treated with the compound co-treated with bisphenol A] results in decreased expression of CAPRIN2 mRNA (PMID 28628672)
- [INS protein co-treated with Dexamethasone co-treated with 1-Methyl-3-isobutylxanthine co-treated with the compound co-treated with bisphenol F] results in decreased expression of CAPRIN2 mRNA (PMID 28628672)
- [INS protein co-treated with Dexamethasone co-treated with 1-Methyl-3-isobutylxanthine co-treated with the compound co-treated with bisphenol A] results in increased expression of CAPS2 mRNA (PMID 28628672)
- [INS protein co-treated with Dexamethasone co-treated with 1-Methyl-3-isobutylxanthine co-treated with the compound] results in decreased expression of CARD10 mRNA (PMID 28628672)
- [INS protein co-treated with Dexamethasone co-treated with 1-Methyl-3-isobutylxanthine co-treated with the compound co-treated with bisphenol A] results in increased expression of CARD6 mRNA (PMID 28628672)
- [INS protein co-treated with Dexamethasone co-treated with 1-Methyl-3-isobutylxanthine co-treated with the compound co-treated with bisphenol S] results in decreased expression of CARD6 mRNA (PMID 28628672)
- [INS protein co-treated with Dexamethasone co-treated with 1-Methyl-3-isobutylxanthine co-treated with the compound co-treated with bisphenol A] results in decreased expression of CARS1 mRNA (PMID 28628672)
- [INS protein co-treated with Dexamethasone co-treated with 1-Methyl-3-isobutylxanthine co-treated with the compound co-treated with bisphenol F] results in decreased expression of CARS1 mRNA (PMID 28628672)
- [INS protein co-treated with Dexamethasone co-treated with 1-Methyl-3-isobutylxanthine co-treated with the compound co-treated with bisphenol A] results in decreased expression of CARS2 mRNA (PMID 28628672)
- [INS protein co-treated with Dexamethasone co-treated with 1-Methyl-3-isobutylxanthine co-treated with the compound co-treated with bisphenol S] results in increased expression of CASC15 mRNA (PMID 28628672)
- 2-(4-morpholinyl)-8-phenyl-4H-1-benzopyran-4-one affects the reaction [the compound results in increased activity of CASP3 protein] (PMID 17341418)
- 2-aminoethoxydiphenyl borate inhibits the reaction [the compound results in increased activity of CASP3 protein] (PMID 23022152)
- 6-hydroxy-2,5,7,8-tetramethylchroman-2-carboxylic acid inhibits the reaction [the compound results in increased activity of CASP3 protein] (PMID 17341418)
- Anisomycin promotes the reaction [the compound results in increased activity of CASP3 protein] (PMID 17341418)
- [Arsenic Trioxide co-treated with the compound] results in increased activity of CASP3 protein (PMID 24312908)
- Dantrolene inhibits the reaction [the compound results in increased activity of CASP3 protein] (PMID 23022152)
- [the compound co-treated with Doxorubicin] results in increased activity of CASP3 protein (PMID 15812552)
- [the compound co-treated with juglone] results in increased expression of CASP3 mRNA (PMID 31916655)
- the compound promotes the reaction [LTA protein results in increased cleavage of CASP3 protein] (PMID 17873517)
- the compound results in increased cleavage of and results in increased activity of CASP3 protein (PMID 11532860, 15804060)
- the compound results in increased expression of and results in increased activity of CASP3 protein (PMID 15265368)
- [INS protein co-treated with Dexamethasone co-treated with 1-Methyl-3-isobutylxanthine co-treated with the compound co-treated with bisphenol A] results in increased expression of CASP3 mRNA (PMID 28628672)
- pyrazolanthrone inhibits the reaction [the compound results in increased activity of CASP3 protein] (PMID 17341418)
- SB 203580 inhibits the reaction [the compound results in increased activity of CASP3 protein] (PMID 17341418)
- U 0126 inhibits the reaction [the compound results in increased activity of CASP3 protein] (PMID 17341418)
- 2-(4-morpholinyl)-8-phenyl-4H-1-benzopyran-4-one affects the reaction [the compound results in increased activity of CASP6 protein] (PMID 17341418)
- 6-hydroxy-2,5,7,8-tetramethylchroman-2-carboxylic acid inhibits the reaction [the compound results in increased activity of CASP6 protein] (PMID 17341418)
- Anisomycin promotes the reaction [the compound results in increased activity of CASP6 protein] (PMID 17341418)
- [INS protein co-treated with Dexamethasone co-treated with 1-Methyl-3-isobutylxanthine co-treated with the compound co-treated with bisphenol A] results in increased expression of CASP6 mRNA (PMID 28628672)
- pyrazolanthrone inhibits the reaction [the compound results in increased activity of CASP6 protein] (PMID 17341418)
- SB 203580 inhibits the reaction [the compound results in increased activity of CASP6 protein] (PMID 17341418)
- U 0126 inhibits the reaction [the compound results in increased activity of CASP6 protein] (PMID 17341418)
- [INS protein co-treated with Dexamethasone co-treated with 1-Methyl-3-isobutylxanthine co-treated with the compound co-treated with bisphenol F] results in increased expression of CASP7 mRNA (PMID 28628672)
- [the compound results in increased activity of CASP8 protein] which results in increased susceptibility to Doxorubicin (PMID 15812552)
- the compound results in increased cleavage of and results in increased activity of CASP8 protein (PMID 15812552)
- the compound results in increased expression of and results in increased activity of CASP8 protein (PMID 15265368)
- 2-(4-morpholinyl)-8-phenyl-4H-1-benzopyran-4-one affects the reaction [the compound results in increased activity of CASP9 protein] (PMID 17341418)
- 2-aminoethoxydiphenyl borate inhibits the reaction [the compound results in increased activity of CASP9 protein] (PMID 23022152)
- 6-hydroxy-2,5,7,8-tetramethylchroman-2-carboxylic acid inhibits the reaction [the compound results in increased activity of CASP9 protein] (PMID 17341418)
- Anisomycin promotes the reaction [the compound results in increased activity of CASP9 protein] (PMID 17341418)
- Dantrolene inhibits the reaction [the compound results in increased activity of CASP9 protein] (PMID 23022152)
- [the compound results in increased activity of CASP9 protein] which results in increased susceptibility to Doxorubicin (PMID 15812552)
- the compound results in increased cleavage of and results in increased activity of CASP9 protein (PMID 15804060)
- pyrazolanthrone inhibits the reaction [the compound results in increased activity of CASP9 protein] (PMID 17341418)
- SB 203580 inhibits the reaction [the compound results in increased activity of CASP9 protein] (PMID 17341418)
- U 0126 inhibits the reaction [the compound results in increased activity of CASP9 protein] (PMID 17341418)
- [INS protein co-treated with Dexamethasone co-treated with 1-Methyl-3-isobutylxanthine co-treated with the compound co-treated with bisphenol S] results in decreased expression of CAT mRNA (PMID 28628672)
- [INS protein co-treated with Dexamethasone co-treated with 1-Methyl-3-isobutylxanthine co-treated with the compound co-treated with bisphenol F] results in decreased expression of CAV2 mRNA (PMID 28628672)
- [INS protein co-treated with Dexamethasone co-treated with 1-Methyl-3-isobutylxanthine co-treated with the compound co-treated with bisphenol A] results in decreased expression of CAVIN2 mRNA (PMID 28628672)
- [INS protein co-treated with Dexamethasone co-treated with 1-Methyl-3-isobutylxanthine co-treated with the compound co-treated with bisphenol A] results in increased expression of CBARP mRNA (PMID 28628672)
- [INS protein co-treated with Dexamethasone co-treated with 1-Methyl-3-isobutylxanthine co-treated with the compound co-treated with bisphenol F] results in decreased expression of CBX1 mRNA (PMID 28628672)
- [INS protein co-treated with Dexamethasone co-treated with 1-Methyl-3-isobutylxanthine co-treated with the compound co-treated with bisphenol S] results in decreased expression of CBX1 mRNA (PMID 28628672)
- [INS protein co-treated with Dexamethasone co-treated with 1-Methyl-3-isobutylxanthine co-treated with the compound co-treated with bisphenol A] results in increased expression of CBX7 mRNA (PMID 28628672)
- [INS protein co-treated with Dexamethasone co-treated with 1-Methyl-3-isobutylxanthine co-treated with the compound co-treated with bisphenol F] results in increased expression of CBX8 mRNA (PMID 28628672)
- [INS protein co-treated with Dexamethasone co-treated with 1-Methyl-3-isobutylxanthine co-treated with the compound co-treated with bisphenol F] results in increased expression of CC2D1A mRNA (PMID 28628672)
- [INS protein co-treated with Dexamethasone co-treated with 1-Methyl-3-isobutylxanthine co-treated with the compound co-treated with bisphenol A] results in increased expression of CCDC107 mRNA (PMID 28628672)
- [INS protein co-treated with Dexamethasone co-treated with 1-Methyl-3-isobutylxanthine co-treated with the compound co-treated with bisphenol S] results in increased expression of CCDC107 mRNA (PMID 28628672)
- [INS protein co-treated with Dexamethasone co-treated with 1-Methyl-3-isobutylxanthine co-treated with the compound co-treated with bisphenol A] results in increased expression of CCDC117 mRNA (PMID 28628672)
- [INS protein co-treated with Dexamethasone co-treated with 1-Methyl-3-isobutylxanthine co-treated with the compound co-treated with bisphenol F] results in increased expression of CCDC120 mRNA (PMID 28628672)
- [INS protein co-treated with Dexamethasone co-treated with 1-Methyl-3-isobutylxanthine co-treated with the compound co-treated with bisphenol A] results in increased expression of CCDC121 mRNA (PMID 28628672)
- [INS protein co-treated with Dexamethasone co-treated with 1-Methyl-3-isobutylxanthine co-treated with the compound co-treated with bisphenol A] results in increased expression of CCDC127 mRNA (PMID 28628672)
- [INS protein co-treated with Dexamethasone co-treated with 1-Methyl-3-isobutylxanthine co-treated with the compound co-treated with bisphenol F] results in increased expression of CCDC127 mRNA (PMID 28628672)
- [INS protein co-treated with Dexamethasone co-treated with 1-Methyl-3-isobutylxanthine co-treated with the compound co-treated with bisphenol S] results in decreased expression of CCDC136 mRNA (PMID 28628672)
- [INS protein co-treated with Dexamethasone co-treated with 1-Methyl-3-isobutylxanthine co-treated with the compound co-treated with bisphenol S] results in decreased expression of CCDC137 mRNA (PMID 28628672)
- [INS protein co-treated with Dexamethasone co-treated with 1-Methyl-3-isobutylxanthine co-treated with the compound co-treated with bisphenol A] results in decreased expression of CCDC144BP mRNA (PMID 28628672)
- [INS protein co-treated with Dexamethasone co-treated with 1-Methyl-3-isobutylxanthine co-treated with the compound co-treated with bisphenol S] results in decreased expression of CCDC146 mRNA (PMID 28628672)
- [INS protein co-treated with Dexamethasone co-treated with 1-Methyl-3-isobutylxanthine co-treated with the compound co-treated with bisphenol F] results in increased expression of CCDC167 mRNA (PMID 28628672)
- [INS protein co-treated with Dexamethasone co-treated with 1-Methyl-3-isobutylxanthine co-treated with the compound co-treated with bisphenol A] results in increased expression of CCDC177 mRNA (PMID 28628672)
- [INS protein co-treated with Dexamethasone co-treated with 1-Methyl-3-isobutylxanthine co-treated with the compound co-treated with bisphenol F] results in increased expression of CCDC177 mRNA (PMID 28628672)
- [INS protein co-treated with Dexamethasone co-treated with 1-Methyl-3-isobutylxanthine co-treated with the compound co-treated with bisphenol S] results in increased expression of CCDC177 mRNA (PMID 28628672)
- [INS protein co-treated with Dexamethasone co-treated with 1-Methyl-3-isobutylxanthine co-treated with the compound] results in increased expression of CCDC192 mRNA (PMID 28628672)
- [INS protein co-treated with Dexamethasone co-treated with 1-Methyl-3-isobutylxanthine co-treated with the compound co-treated with bisphenol A] results in increased expression of CCDC28B mRNA (PMID 28628672)
- [INS protein co-treated with Dexamethasone co-treated with 1-Methyl-3-isobutylxanthine co-treated with the compound co-treated with bisphenol F] results in decreased expression of CCDC47 mRNA (PMID 28628672)
- [INS protein co-treated with Dexamethasone co-treated with 1-Methyl-3-isobutylxanthine co-treated with the compound co-treated with bisphenol S] results in decreased expression of CCDC47 mRNA (PMID 28628672)
- [INS protein co-treated with Dexamethasone co-treated with 1-Methyl-3-isobutylxanthine co-treated with the compound co-treated with bisphenol F] results in increased expression of CCDC59 mRNA (PMID 28628672)
- [INS protein co-treated with Dexamethasone co-treated with 1-Methyl-3-isobutylxanthine co-treated with the compound co-treated with bisphenol S] results in decreased expression of CCDC61 mRNA (PMID 28628672)
- [INS protein co-treated with Dexamethasone co-treated with 1-Methyl-3-isobutylxanthine co-treated with the compound co-treated with bisphenol A] results in increased expression of CCDC69 mRNA (PMID 28628672)
- [INS protein co-treated with Dexamethasone co-treated with 1-Methyl-3-isobutylxanthine co-treated with the compound] results in increased expression of CCDC69 mRNA (PMID 28628672)
- [INS protein co-treated with Dexamethasone co-treated with 1-Methyl-3-isobutylxanthine co-treated with the compound co-treated with bisphenol S] results in increased expression of CCDC71L mRNA (PMID 28628672)
- [INS protein co-treated with Dexamethasone co-treated with 1-Methyl-3-isobutylxanthine co-treated with the compound co-treated with bisphenol A] results in increased expression of CCDC77 mRNA (PMID 28628672)
- [INS protein co-treated with Dexamethasone co-treated with 1-Methyl-3-isobutylxanthine co-treated with the compound co-treated with bisphenol A] results in increased expression of CCDC85A mRNA (PMID 28628672)
- [INS protein co-treated with Dexamethasone co-treated with 1-Methyl-3-isobutylxanthine co-treated with the compound co-treated with bisphenol F] results in increased expression of CCDC85A mRNA (PMID 28628672)
- [INS protein co-treated with Dexamethasone co-treated with 1-Methyl-3-isobutylxanthine co-treated with the compound co-treated with bisphenol S] results in decreased expression of CCDC88C mRNA (PMID 28628672)
- [INS protein co-treated with Dexamethasone co-treated with 1-Methyl-3-isobutylxanthine co-treated with the compound co-treated with bisphenol S] results in decreased expression of CCL13 mRNA (PMID 28628672)
- Dinoprostone inhibits the reaction [the compound inhibits the reaction [Roflumilast inhibits the reaction [Lipopolysaccharides results in increased secretion of CCL2 protein]]] (PMID 21913898)
- the compound inhibits the reaction [IL1A protein results in increased secretion of CCL2 protein] (PMID 11230753)
- the compound inhibits the reaction [Roflumilast inhibits the reaction [Lipopolysaccharides results in increased secretion of CCL2 protein]] (PMID 21913898)
- [INS protein co-treated with Dexamethasone co-treated with 1-Methyl-3-isobutylxanthine co-treated with the compound co-treated with bisphenol S] results in decreased expression of CCL2 mRNA (PMID 28628672)
- Dinoprostone inhibits the reaction [the compound inhibits the reaction [Roflumilast inhibits the reaction [Lipopolysaccharides results in increased secretion of CCL3 protein]]] (PMID 21913898)
- the compound inhibits the reaction [Roflumilast inhibits the reaction [Lipopolysaccharides results in increased secretion of CCL3 protein]] (PMID 21913898)
- Dinoprostone inhibits the reaction [the compound inhibits the reaction [Roflumilast inhibits the reaction [Lipopolysaccharides results in increased secretion of CCL4 protein]]] (PMID 21913898)
- the compound inhibits the reaction [Roflumilast inhibits the reaction [Lipopolysaccharides results in increased secretion of CCL4 protein]] (PMID 21913898)
- [INS protein co-treated with Dexamethasone co-treated with 1-Methyl-3-isobutylxanthine co-treated with the compound co-treated with bisphenol A] results in decreased expression of CCN3 mRNA (PMID 28628672)
- [INS protein co-treated with Dexamethasone co-treated with 1-Methyl-3-isobutylxanthine co-treated with the compound] results in decreased expression of CCN3 mRNA (PMID 28628672)
- [INS protein co-treated with Dexamethasone co-treated with 1-Methyl-3-isobutylxanthine co-treated with the compound co-treated with bisphenol A] results in decreased expression of CCNA2 mRNA (PMID 28628672)
- [INS protein co-treated with Dexamethasone co-treated with 1-Methyl-3-isobutylxanthine co-treated with the compound co-treated with bisphenol A] results in decreased expression of CCNB2 mRNA (PMID 28628672)
- [INS protein co-treated with Dexamethasone co-treated with 1-Methyl-3-isobutylxanthine co-treated with the compound co-treated with bisphenol F] results in decreased expression of CCNC mRNA (PMID 28628672)
- [the compound co-treated with juglone] results in decreased expression of CCND1 mRNA (PMID 31916655)
- [the compound co-treated with juglone] results in decreased expression of CCND1 protein (PMID 31916655)
- the compound inhibits the reaction [[CTNNB1 protein binds to TCF7L2 protein] which binds to CCND1 promoter] (PMID 11756231)
- the compound inhibits the reaction [TNF protein results in increased expression of CCND1 protein] (PMID 15489888)
- [INS protein co-treated with Dexamethasone co-treated with 1-Methyl-3-isobutylxanthine co-treated with the compound co-treated with bisphenol A] results in increased expression of CCND2 mRNA (PMID 28628672)
- [INS protein co-treated with Dexamethasone co-treated with 1-Methyl-3-isobutylxanthine co-treated with the compound co-treated with bisphenol A] results in decreased expression of CCNI mRNA (PMID 28628672)
- [INS protein co-treated with Dexamethasone co-treated with 1-Methyl-3-isobutylxanthine co-treated with the compound co-treated with bisphenol F] results in decreased expression of CCNI mRNA (PMID 28628672)
- [INS protein co-treated with Dexamethasone co-treated with 1-Methyl-3-isobutylxanthine co-treated with the compound co-treated with bisphenol S] results in decreased expression of CCNI mRNA (PMID 28628672)
- [INS protein co-treated with Dexamethasone co-treated with 1-Methyl-3-isobutylxanthine co-treated with the compound co-treated with bisphenol S] results in increased expression of CCNJ mRNA (PMID 28628672)
- [INS protein co-treated with Dexamethasone co-treated with 1-Methyl-3-isobutylxanthine co-treated with the compound co-treated with bisphenol F] results in decreased expression of CCNL2 mRNA (PMID 28628672)
- [INS protein co-treated with Dexamethasone co-treated with 1-Methyl-3-isobutylxanthine co-treated with the compound co-treated with bisphenol S] results in decreased expression of CCNL2 mRNA (PMID 28628672)
- [INS protein co-treated with Dexamethasone co-treated with 1-Methyl-3-isobutylxanthine co-treated with the compound co-treated with bisphenol A] results in increased expression of CCR7 mRNA (PMID 28628672)
- [INS protein co-treated with Dexamethasone co-treated with 1-Methyl-3-isobutylxanthine co-treated with the compound co-treated with bisphenol F] results in decreased expression of CCT4 mRNA (PMID 28628672)
- [INS protein co-treated with Dexamethasone co-treated with 1-Methyl-3-isobutylxanthine co-treated with the compound co-treated with bisphenol A] results in decreased expression of CD163 mRNA (PMID 28628672)
- [INS protein co-treated with Dexamethasone co-treated with 1-Methyl-3-isobutylxanthine co-treated with the compound co-treated with bisphenol F] results in decreased expression of CD163 mRNA (PMID 28628672)
- [INS protein co-treated with Dexamethasone co-treated with 1-Methyl-3-isobutylxanthine co-treated with the compound co-treated with bisphenol A] results in increased expression of CD2BP2 mRNA (PMID 28628672)
- [INS protein co-treated with Dexamethasone co-treated with 1-Methyl-3-isobutylxanthine co-treated with the compound co-treated with bisphenol F] results in increased expression of CD2BP2 mRNA (PMID 28628672)
- [INS protein co-treated with Dexamethasone co-treated with 1-Methyl-3-isobutylxanthine co-treated with the compound co-treated with bisphenol A] results in increased expression of CD302 mRNA (PMID 28628672)
- [INS protein co-treated with Dexamethasone co-treated with 1-Methyl-3-isobutylxanthine co-treated with the compound co-treated with bisphenol F] results in increased expression of CD302 mRNA (PMID 28628672)
- [INS protein co-treated with Dexamethasone co-treated with 1-Methyl-3-isobutylxanthine co-treated with the compound] results in increased expression of CD302 mRNA (PMID 28628672)
- [INS protein co-treated with Dexamethasone co-treated with 1-Methyl-3-isobutylxanthine co-treated with the compound co-treated with bisphenol A] results in increased expression of CD40 mRNA (PMID 28628672)
- [INS protein co-treated with Dexamethasone co-treated with 1-Methyl-3-isobutylxanthine co-treated with the compound co-treated with bisphenol S] results in increased expression of CD55 mRNA (PMID 28628672)
- [INS protein co-treated with Dexamethasone co-treated with 1-Methyl-3-isobutylxanthine co-treated with the compound co-treated with bisphenol S] results in decreased expression of CD59 mRNA (PMID 28628672)
- [INS protein co-treated with Dexamethasone co-treated with 1-Methyl-3-isobutylxanthine co-treated with the compound co-treated with bisphenol F] results in increased expression of CD81 mRNA (PMID 28628672)
- [INS protein co-treated with Dexamethasone co-treated with 1-Methyl-3-isobutylxanthine co-treated with the compound co-treated with bisphenol A] results in increased expression of CD83 mRNA (PMID 28628672)
- [INS protein co-treated with Dexamethasone co-treated with 1-Methyl-3-isobutylxanthine co-treated with the compound co-treated with bisphenol A] results in decreased expression of CD9 mRNA (PMID 28628672)
- [INS protein co-treated with Dexamethasone co-treated with 1-Methyl-3-isobutylxanthine co-treated with the compound co-treated with bisphenol F] results in decreased expression of CD9 mRNA (PMID 28628672)
- [INS protein co-treated with Dexamethasone co-treated with 1-Methyl-3-isobutylxanthine co-treated with the compound] results in decreased expression of CD9 mRNA (PMID 28628672)
- [INS protein co-treated with Dexamethasone co-treated with 1-Methyl-3-isobutylxanthine co-treated with the compound co-treated with bisphenol A] results in increased expression of CD99 mRNA (PMID 28628672)
- [INS protein co-treated with Dexamethasone co-treated with 1-Methyl-3-isobutylxanthine co-treated with the compound co-treated with bisphenol F] affects the expression of CD99 mRNA (PMID 28628672)
- [INS protein co-treated with Dexamethasone co-treated with 1-Methyl-3-isobutylxanthine co-treated with the compound co-treated with bisphenol A] results in decreased expression of CDC34 mRNA (PMID 28628672)
- [INS protein co-treated with Dexamethasone co-treated with 1-Methyl-3-isobutylxanthine co-treated with the compound co-treated with bisphenol F] results in decreased expression of CDC34 mRNA (PMID 28628672)
- [INS protein co-treated with Dexamethasone co-treated with 1-Methyl-3-isobutylxanthine co-treated with the compound co-treated with bisphenol S] results in decreased expression of CDC34 mRNA (PMID 28628672)
- [INS protein co-treated with Dexamethasone co-treated with 1-Methyl-3-isobutylxanthine co-treated with the compound co-treated with bisphenol A] results in increased expression of CDC37L1 mRNA (PMID 28628672)
- [INS protein co-treated with Dexamethasone co-treated with 1-Methyl-3-isobutylxanthine co-treated with the compound co-treated with bisphenol S] results in decreased expression of CDC40 mRNA (PMID 28628672)
- [INS protein co-treated with Dexamethasone co-treated with 1-Methyl-3-isobutylxanthine co-treated with the compound co-treated with bisphenol F] results in increased expression of CDC42BPB mRNA (PMID 28628672)
- [INS protein co-treated with Dexamethasone co-treated with 1-Methyl-3-isobutylxanthine co-treated with the compound co-treated with bisphenol S] results in decreased expression of CDC42EP2 mRNA (PMID 28628672)
- [INS protein co-treated with Dexamethasone co-treated with 1-Methyl-3-isobutylxanthine co-treated with the compound co-treated with bisphenol A] results in increased expression of CDC42EP4 mRNA (PMID 28628672)
- [INS protein co-treated with Dexamethasone co-treated with 1-Methyl-3-isobutylxanthine co-treated with the compound co-treated with bisphenol F] results in increased expression of CDC42EP4 mRNA (PMID 28628672)
- [INS protein co-treated with Dexamethasone co-treated with 1-Methyl-3-isobutylxanthine co-treated with the compound co-treated with bisphenol F] results in decreased expression of CDC42SE1 mRNA (PMID 28628672)
- [INS protein co-treated with Dexamethasone co-treated with 1-Methyl-3-isobutylxanthine co-treated with the compound co-treated with bisphenol A] results in decreased expression of CDCA2 mRNA (PMID 28628672)
- [INS protein co-treated with Dexamethasone co-treated with 1-Methyl-3-isobutylxanthine co-treated with the compound co-treated with bisphenol F] results in decreased expression of CDCA2 mRNA (PMID 28628672)
- [INS protein co-treated with Dexamethasone co-treated with 1-Methyl-3-isobutylxanthine co-treated with the compound co-treated with bisphenol F] results in increased expression of CDCA4 mRNA (PMID 28628672)
- [INS protein co-treated with Dexamethasone co-treated with 1-Methyl-3-isobutylxanthine co-treated with the compound co-treated with bisphenol A] results in decreased expression of CDCA5 mRNA (PMID 28628672)
- [INS protein co-treated with Dexamethasone co-treated with 1-Methyl-3-isobutylxanthine co-treated with the compound co-treated with bisphenol A] results in decreased expression of CDCA7 mRNA (PMID 28628672)
- [INS protein co-treated with Dexamethasone co-treated with 1-Methyl-3-isobutylxanthine co-treated with the compound co-treated with bisphenol F] results in decreased expression of CDCA7 mRNA (PMID 28628672)
- [INS protein co-treated with Dexamethasone co-treated with 1-Methyl-3-isobutylxanthine co-treated with the compound co-treated with bisphenol F] results in decreased expression of CDCA7L mRNA (PMID 28628672)
- [INS protein co-treated with Dexamethasone co-treated with 1-Methyl-3-isobutylxanthine co-treated with the compound co-treated with bisphenol A] results in increased expression of CDIPT mRNA (PMID 28628672)
- [INS protein co-treated with Dexamethasone co-treated with 1-Methyl-3-isobutylxanthine co-treated with the compound co-treated with bisphenol S] results in decreased expression of CDK14 mRNA (PMID 28628672)
- the compound promotes the reaction [CDKN1A protein results in decreased activity of CDK2 protein] (PMID 14566837)
- [INS protein co-treated with Dexamethasone co-treated with 1-Methyl-3-isobutylxanthine co-treated with the compound co-treated with bisphenol F] results in increased expression of CDK4 mRNA (PMID 28628672)
- [INS protein co-treated with Dexamethasone co-treated with 1-Methyl-3-isobutylxanthine co-treated with the compound co-treated with bisphenol S] results in increased expression of CDK4 mRNA (PMID 28628672)
- [INS protein co-treated with Dexamethasone co-treated with 1-Methyl-3-isobutylxanthine co-treated with the compound co-treated with bisphenol F] results in decreased expression of CDK5RAP3 mRNA (PMID 28628672)
- [INS protein co-treated with Dexamethasone co-treated with 1-Methyl-3-isobutylxanthine co-treated with the compound co-treated with bisphenol F] results in decreased expression of CDK6 mRNA (PMID 28628672)
- [INS protein co-treated with Dexamethasone co-treated with 1-Methyl-3-isobutylxanthine co-treated with the compound co-treated with bisphenol A] results in decreased expression of CDK7 mRNA (PMID 28628672)
- [INS protein co-treated with Dexamethasone co-treated with 1-Methyl-3-isobutylxanthine co-treated with the compound co-treated with bisphenol S] results in decreased expression of CDK9 mRNA (PMID 28628672)
- [INS protein co-treated with Dexamethasone co-treated with 1-Methyl-3-isobutylxanthine co-treated with the compound co-treated with bisphenol S] results in increased expression of CDKL3 mRNA (PMID 28628672)
- [INS protein co-treated with Dexamethasone co-treated with 1-Methyl-3-isobutylxanthine co-treated with the compound co-treated with bisphenol A] results in increased expression of CDKN1B mRNA (PMID 28628672)
- [INS protein co-treated with Dexamethasone co-treated with 1-Methyl-3-isobutylxanthine co-treated with the compound co-treated with bisphenol F] results in increased expression of CDKN1B mRNA (PMID 28628672)
- [INS protein co-treated with Dexamethasone co-treated with 1-Methyl-3-isobutylxanthine co-treated with the compound co-treated with bisphenol S] results in increased expression of CDKN1B mRNA (PMID 28628672)
- [INS protein co-treated with Dexamethasone co-treated with 1-Methyl-3-isobutylxanthine co-treated with the compound co-treated with bisphenol A] results in increased expression of CDKN1C mRNA (PMID 28628672)

Compound: Indomethacin (MeSH D007213)
